Relations of Homo sapiens MT-CYB in Comparative Toxicogenomics Database, through Pathway Commons
Gene-to-gene relations here were derived automatically, often by joining two papers through a shared chemical. They need not mean that one gene acts on the other.

MT-CYB has its expression controlled by MAOA [PMID 35202708]; MTERF4 [PMID 26102036]; PARP1 [PMID 28478229]; SIRT3 [PMID 34780879].
MT-CYB is affected by Glucose [PMID 28478229]; MeIQx [PMID 20816883]; N-methyl-4-phenylpyridinium [PMID 22776087, 24810058, 26102036]; PhIP [PMID 20816883]; aristolochic acid A [PMID 33212167]; atrazine [PMID 22378314, 27114639]; azoxystrobin [PMID 32339800]; beauvericin [PMID 29203277]; benzo[a]pyrene [PMID 21839799, 26238291]; benzo[a]pyrene diol epoxide I [PMID 26238291]; bisphenol A [PMID 17912697, 25181051, 31387175, 32145629, 33376534, 33670352 and 3 more]; clorgyline [PMID 35202708]; doxorubicin [PMID 29803840]; enniatin [PMID 30227181, 36016515]; ethidium [PMID 22712077]; fluoride salt [PMID 34780879]; hydrogen peroxide [PMID 35202708]; ivermectin [PMID 32959892]; methylparaben [PMID 31745603]; perfluorooctanoic acid [PMID 18804290, 36326898, 36356740]; rotenone [PMID 29955902]; sarpogrelate [PMID 35202708]; tetrachloromethane [PMID 35202708]; thapsigargin [PMID 22378314]; tunicamycin [PMID 22378314].
MT-CYB is affected by urethane [PMID 28818685]; valproic acid [PMID 29501571]; versicolorin A [PMID 32106047]; zidovudine [PMID 20032539].